CCW12 (SGD:S000004100)
Organism: Saccharomyces cerevisiae S288C
Type: Gene Ontology causal activity model

Annotated activities:
- CCW12 acts in conjugation with cellular fusion [mutant phenotype: PMID 10322008]
- CCW12 acts in agglutination involved in conjugation with cellular fusion [mutant phenotype: PMID 10322008]
Other statements:
- CCW12 (located in cell periphery) [high throughput direct assay: PMID 26928762]
- CCW12 (located in cellular bud tip) [direct assay: PMID 21320323]
- CCW12 (located in fungal-type vacuole) [high throughput direct assay: PMID 26928762]
- CCW12 (located in mating projection tip) [direct assay: PMID 21320323]